Reaction catalysed:
- 4-O-beta-D-glucopyranosyl-D-gluconate + phosphate = D-gluconate + alpha-D-glucose 1-phosphate
Rhea reactions: 4-O-beta-D-glucopyranosyl-D-gluconate + phosphate = D-gluconate + alpha-D-glucose 1-phosphate (RHEA:11564)
Pathways recorded on its proteins:
- Glycan metabolism; cellulose degradation (2)

Swiss-Prot proteins (2 in 2 organisms):
- Neurospora crassa (strain ATCC 24698 / 74-OR23-1A / CBS 708.71 / DSM 1257 / FGSC 987): NCU09425 (Q7S0S2)
- Xanthomonas campestris pv. campestris (strain ATCC 33913 / DSM 3586 / NCPPB 528 / LMG 568 / P 25): XCC4077 (Q8P3J4)

This is EC 2.4.1.321, cellobionic acid phosphorylase.
Class: Transferases (EC 2.-.-.-) > Glycosyltransferases (EC 2.4.-.-) > Hexosyltransferases (EC 2.4.1.-)
Comments:
- The enzyme occurs in cellulolytic bacteria and fungi.
- It catalyzes the reversible phosphorolysis of cellobionic acid.
- In the synthetic direction it produces 4-O-beta-D-glucopyranosyl-D-glucuronate from alpha-D-glucose 1-phosphate and D-glucuronate with low activity.
